A drug group

Class
- Hormonal agent
- DG01986  Estrogen
- DG01584  Estrogen receptor agonist
- Metabolizing enzyme substrate
- DG01633  CYP3A/CYP3A4 substrate
- DG02913  CYP3A4 substrate
- Metabolizing enzyme inhibitor
- DG02852  CYP3A/CYP3A4 inhibitor
- DG01522  CYP3A4 inhibitor

The drug group described above: Ethinylestradiol
KEGG drug group DG00461

Members
- D00554  Ethinyl estradiol (USP); Ethinylestradiol (JP19/INN)  <JP>
- D07928  Ethinylestradiol propanesulfonate

Comment
- ATC code: G03CA01 L02AA03
